MNXR100624: Mercury (Hg+2) transport out via proton antiport (periplasm)

Reaction: PMF [side 1] + Hg(2+) [side 2] = PMF [side 2] + Hg(2+) [side 1]
Mass and charge balanced. Transport between compartments.
Compounds:
- PMF (MNXM01; mnx:PMF), H, charge 1, SMILES [H+]
- Hg(2+) (MNXM1562; chebi:16793), Hg, charge 2, SMILES [Hg+2]

The same reaction in each source database:
- BiGG HG2t3pp (Mercury (Hg+2) transport out via proton antiport (periplasm)): H+ [cytosol] + Mercury  charged 2  Hg [periplasm] = Mercury  charged 2  Hg [cytosol] + H+ [periplasm]
- ModelSEED rxn08716 (mercury (Hg+2) transport out via proton antiport (periplasm); HG2t3pp; mercury (Hg+2) transport out via proton antiport): H+ [outside] + Hg2+ [inside] = H+ [inside] + Hg2+ [outside]
- ModelSEED rxn29261 (TRANS-RXNAVI-26352.ce.brachyexp.HG+2_HG+2; mercury (Hg+2) transport out via proton antiport): H+ [inside] + Hg2+ [outside] = H+ [outside] + Hg2+ [inside]
